Reaction: 2-Amino-4,6-dinitrotoluene + 3 NADH + 3 H+ <=> 2,4-Diamino-6-nitrotoluene + 3 NAD+ + 2 H2O
KEGG reaction R08045

Equation:
2-Amino-4,6-dinitrotoluene + 3 NADH + 3 H+ <=> 2,4-Diamino-6-nitrotoluene + 3 NAD+ + 2 H2O

Compounds:
H2O (C00001, H2O)
NAD+ (C00003, C21H28N7O14P2)
NADH (C00004, C21H29N7O14P2)
H+ (C00080, H)
2-Amino-4,6-dinitrotoluene (C16395, C7H7N3O4)
2,4-Diamino-6-nitrotoluene (C16396, C7H9N3O2)

Substrate-product pairs:
NAD+ / NADH (RC00001)
2-Amino-4,6-dinitrotoluene / 2,4-Diamino-6-nitrotoluene (RC01333)

Pathways:
Nitrotoluene degradation (map00633)
Microbial metabolism in diverse environments (map01120)

Enzymes:
(EC 1.7.1.-)

Comment:
nitroreductase
